Relations of Homo sapiens TAF12 in Comparative Toxicogenomics Database, through Pathway Commons
Pathway Commons computed the links between genes from records about chemicals. Many just mean that two genes share a chemical or a treatment in the cited papers.

TAF12 has its expression controlled by INS [PMID 28628672].
TAF12 is affected by 17beta-estradiol [PMID 19167446]; 2,3,7,8-tetrachlorodibenzodioxine [PMID 17942748, 21496263, 33387578]; 2-methylcholine [PMID 21179406]; 2-palmitoylglycerol [PMID 37199045]; 3-isobutyl-1-methyl-7H-xanthine [PMID 28628672]; Delta(9)-tetrahydrocannabinol [PMID 29691375]; FR900359 [PMID 37730182]; aflatoxin B1 [PMID 27153756]; aristolochic acid A [PMID 33212167]; benzo[a]pyrene [PMID 27901495]; bisphenol A [PMID 31601247]; bisphenol F [PMID 28628672]; coumarin [PMID 35688186]; coumestrol [PMID 19167446]; cyclosporin A [PMID 25562108]; dexamethasone [PMID 28628672]; hydralazine [PMID 17183730]; indometacin [PMID 28628672]; ozone [PMID 35430440]; paracetamol [PMID 22230336, 33387578]; valproic acid [PMID 17183730].